Relations of Homo sapiens TSNAX-DISC1 in Comparative Toxicogenomics Database, through Pathway Commons

TSNAX-DISC1 is affected by acrylamide [PMID 32763439]; benzo[a]pyrene [PMID 27901495]; bisphenol A [PMID 32387340].